# Mitochondrial_biogenesis
Type: phenotype
Organism: Homo sapiens
Identifier: SIGNOR-PH32

Curated causal relations that act on it:
BCS1L (Mitochondrial chaperone BCS1) up-regulates Mitochondrial_biogenesis (phenotype) (indirect).
  Evidence (PMID 18628306; Homo sapiens, HeLa cell): We hypothesize a working model of the function of BCS1L and LETM1 in mitochondrial biogenesis (Fig. 8E). Because BCS1L is an AAA-ATPase, the following three functions are downstream targets: (1) respiratory chain assembly, (2) mitochondrial morphology maintenance and, (3) LETM1 complex formation. BCS1L functions directly in the formation of mitochondrial tubular networks, in addition to the assembly of the supercomplexes. LETM1 has a distinct role in maintenance of mitochondrial volume and shapes, which helps – in concert with BCS1L – to achieve the efficient assembly of the respiratory chains.

DNAJC11 (DnaJ homolog subfamily C member 11) up-regulates Mitochondrial_biogenesis (phenotype) (indirect).
  Evidence (PMID 25111180; Mus musculus, motoneuron): Homozygous mutant mice developed locomotion defects, muscle weakness, spasticity, limb tremor, leucopenia, thymic and splenic hypoplasia, general wasting and early lethality. Neuropathological analysis showed severe vacuolation of the motor neurons in the spinal cord, originating from dilatations of the endoplasmic reticulum and notably from mitochondria that had lost their proper inner membrane organization. T

Inner_mitochondrial_membrane (complex: phosphatidylethanolamine, cardiolipin, phosphatidylcholine) up-regulates Mitochondrial_biogenesis (phenotype) (indirect).
  Evidence (PMID 25627476): Mitochondrial phospholipids are important components of this system. Phospholipids make up the characteristic outer and inner membranes that give mitochondria their shape.

LETM1 (Mitochondrial proton/calcium exchanger protein) up-regulates Mitochondrial_biogenesis (phenotype) (indirect).
  Evidence (PMID 18628306; Homo sapiens, HeLa cell): We hypothesize a working model of the function of BCS1L and LETM1 in mitochondrial biogenesis (Fig. 8E). Because BCS1L is an AAA-ATPase, the following three functions are downstream targets: (1) respiratory chain assembly, (2) mitochondrial morphology maintenance and, (3) LETM1 complex formation. BCS1L functions directly in the formation of mitochondrial tubular networks, in addition to the assembly of the supercomplexes. LETM1 has a distinct role in maintenance of mitochondrial volume and shapes, which helps – in concert with BCS1L – to achieve the efficient assembly of the respiratory chains.

PPARGC1A (Peroxisome proliferator-activated receptor gamma coactivator 1-alpha) up-regulates Mitochondrial_biogenesis (phenotype) (indirect).
  Evidence (PMID 23277535; Homo sapiens): PGC1a is a positive regulator of mitochondrial biogenesis and respiration, adaptive thermogenesis, gluconeogenesis as well as many other metabolic proc